Reaction class: S2a-S4a:*-O1d:C2b+C2y-C2b+C2y
KEGG reaction class RC03269 (atom-type changes at the reaction centre, the different atoms and the matched atoms)

## Substrate-product pairs
  Epithienamycin E / MM 4550

## Reactions
  Epithienamycin E + 2-Oxoglutarate + Oxygen <=> MM 4550 + Succinate + CO2 (R10742)

## Pathways
  Carbapenem biosynthesis (rn00332)
  Biosynthesis of secondary metabolites (rn01110)

## Orthologs
  2-oxoglutarate-dependent dioxygenase [EC:1.14.20.-] (K18565)
